A biochemical reaction

Equation:
2-(7'-Methylthio)heptylmalic acid <=> 3-(7'-Methylthio)heptylmalic acid

Compounds:
* 2-(7'-Methylthio)heptylmalic acid (C17230, C12H22O5S)
* 3-(7'-Methylthio)heptylmalic acid (C17231, C12H22O5S)

Substrate-product pairs:
* 2-(7'-Methylthio)heptylmalic acid / 3-(7'-Methylthio)heptylmalic acid (RC00497)

Pathways:
* Glucosinolate biosynthesis (map00966)
* 2-Oxocarboxylic acid metabolism (map01210)

Name of this reaction: 2-(3'-methylthio)heptylmalate hydroxymutase
KEGG reaction R08645

Enzymes:
* 2-(omega-methylthio)alkylmalate dehydratase (EC 4.2.1.170)

Orthologs:
* 3-isopropylmalate/(R)-2-methylmalate dehydratase large subunit (leuC, IPMI-L, K01703): Arabidopsis IIL1; E. coli leuC
* 3-isopropylmalate/methylthioalkylmalate dehydratase small subunit (MAM-IS, IPMI2, K21359): Arabidopsis IPMI2, IPMI1

Comment:
* two-step reaction (similar to R10170, R03968+R04001)
